Complex: SPDL1-USP45 complex
Species: Homo sapiens
Database: CORUM
Functions: cell migration; protein deubiquitination
Cell line: KBM7 cells, U2OS cells
Purification: coimmunoprecipitation
Reference: PMID 30258100

Subunits (2):
- USP45 (ubiquitin specific peptidase 45): Ubiquitin carboxyl-terminal hydrolase 45
- SPDL1 (spindle apparatus coiled-coil protein 1): Protein Spindly
